RECQL4: innate immunity interactions
Curated in InnateDB. Organism: Homo sapiens.

RB1 interacts with RECQL4 (physical association; RECQL4 dna). chromatin immunoprecipitation assay, epithelial cell, cervical cancer cell line, PMID 21045146
RECQL4 interacts with E2F1 (physical association; RECQL4 dna). chromatin immunoprecipitation assay, epithelial cell, cervical cancer cell line, PMID 21045146